MNXR134119: carboxylesterase

Reaction: (R)-alpha-Cyano(6-methoxy-2-naphthyl)-methanol + (1S)-cis-3-(2,2-Dichlorovinyl)-2,2-dimethylcyclopropane carboxylate = (R)-alpha-Cyano(6-methoxy-2-naphthyl)-methyl-(1S)-cis-3-(2,2-dichlorovinyl)-2,2-dimethylcyclopropane carboxylate + H2O
Not balanced or not checked.
Compounds:
- (R)-alpha-Cyano(6-methoxy-2-naphthyl)-methanol (MNXM162879; sabiorkM:24760)
- (1S)-cis-3-(2,2-Dichlorovinyl)-2,2-dimethylcyclopropane carboxylate (MNXM163941; sabiorkM:24668)
- (R)-alpha-Cyano(6-methoxy-2-naphthyl)-methyl-(1S)-cis-3-(2,2-dichlorovinyl)-2,2-dimethylcyclopropane carboxylate (MNXM165338; sabiorkM:24669)
- H2O (WATER; mnx:WATER), H2O, charge 0, SMILES [H]O[H]
EC numbers: 3.1.1.1 (carboxylesterase)

The same reaction in each source database:
- SABIO-RK 9926: H2O + (R)-alpha-Cyano(6-methoxy-2-naphthyl)-methyl-(1S)-cis-3-(2,2-dichlorovinyl)-2,2-dimethylcyclopropane carboxylate = (1S)-cis-3-(2,2-Dichlorovinyl)-2,2-dimethylcyclopropane carboxylate + (R)-alpha-Cyano(6-methoxy-2-naphthyl)-methanol
